Organism: Homo sapiens

Regulation collected from pathway and interaction resources:
- FOXP3 (Forkhead box protein P3) regulates transcription of [this gene product] [HTRIdb; PMID 20554955]

Intercellular roles and location: cell surface, plasma membrane, receptor, transmembrane

Target: OR6X1
Identifier: Q8NH79
Protein name: Olfactory receptor 6X1